Pathway: gluconeogenesis
Organism: Vibrio sp. (strain ANT-300)

Class: Carbohydrate biosynthesis

Member: Triosephosphate isomerase, gene tpiA, UniProt Q56738, EC 5.3.1.1
  D-glyceraldehyde 3-phosphate = dihydroxyacetone phosphate [RHEA:18585]
  Location: Cytoplasm
  Evidence for the pathway: by sequence model
